Coordination between the endoreplication programme and cell growth during trichome development
GTL1 keeps cell growth and nuclear ploidy under control. Elena Caro, et al. EMBO J. 2012 Dec 12;31(24):4483-4485. PMC3545289, F1

Coordination between the endoreplication programme and cell growth during trichome development. Trichome development starts with cell fate specification of some protodermal cells in the epidermis by expression of the homeobox gene GL2. These cells arrest cell division and switch to the endoreplication programme, which is modulated by various regulatory pathways and associated to the branching stage, genetically controlled by different genes. Late during trichome development, GTL1 accumulates leading to termination of the endocycle programme and to arrest of the endoreplication-independent trichome growth. Note that some of the endocycle control pathways have not been specifically demonstrated to operate in trichomes. Red and green fonts indicate activators and repressors of the pathway, respectively.

Text mining of the figure suggests these Homo sapiens genes: AN, CDT1, CDC6, E2F1
